MetaCyc pathway: D-galactosamine and N-acetyl-D-galactosamine degradation

3 reactions in ModelSEED biochemistry, ordered through shared intermediates.

1. rxn02314 | ATP:D-tagatose-6-phosphate 1-phosphotransferase | ATP + D-Tagatose 6-phosphate <=> ADP + H+ + D-Tagatose 1,6-biphosphate | EC 2.7.1.11, 2.7.1.144, 2.7.1.56; dG'0 -4.7 +/- 0.7 kcal/mol (openTECR)
2. rxn00787 | D-tagatose 1,6-bisphosphate D-glyceraldehyde-3-phosphate-lyase (glycerone-phosphate-forming) | D-Tagatose 1,6-biphosphate <=> Glycerone-phosphate + Glyceraldehyde3-phosphate | EC 4.1.2.40; dG'0 5.6 +/- 0.5 kcal/mol (openTECR)
3. rxn03504 | N-acetyl-D-galactosamine 6-phosphate amidohydrolase | H2O + N-Acetyl-D-galactosamine 6-phosphate <=> Acetate + D-Galactosamine 6-phosphate | EC 3.5.1.25; dG'0 -2.6 +/- 0.6 kcal/mol (eQuilibrator)

Classes: Sugar Degradation; Carbohydrate Degradation; Degradation/Utilization/Assimilation

Contained in: N-acetyl-D-galactosamine degradation